Pathway figure: Phosphatidylcholine:diacylglycerol cholinephosphotransferase’s unique regulation of castor bean oil quality
Paper: Phosphatidylcholine:diacylglycerol cholinephosphotransferase’s unique regulation of castor bean oil quality. Kamil Demski, et al. Plant Physiol. 2022 Aug;189(4):2001-2014. PMC9342994, F10

Caption: Castor PDCT and DGAT2 working in concert to enhance tri-ricinoleoyl glycerol amount in castor seeds. Proposed acyl flow in TAG synthetic pathway in castor endosperm. De novo synthesis of DAG via G3P pathway gives rise to DAG with two (2-OH-DAG) and one (1-OH-DAG) ricinoleoyl groups (mainly located in the sn-2 position). 1-OH-DAG is preferentially exchanged with PC with no ricinoleoyl groups (0-OH-PC) by PDCT. The ricinoleoyl group in 1-OH-PC derived from DAG is rapidly replaced with a nonhydroxylated acyl group and the ricinoleate is recycled in the G3P pathway to mainly yield 2-OH-DAG or used by PDAT to form 3-OH-TAG. Ricinoleoyl-containing DAG is mainly acylated with ricinoleoyl groups by DGAT2. However, DAG with no ricinoleoyl groups (0-OH-DAG) is strongly selected against in presence of DAG with ricinoleoyl groups. Thus, a DAG pool with acyl composition similar to PC and not used in TAG synthesis replaces the 1-OH-DAG shunted to PC and can be used in membrane lipid synthesis. PDAT reaction is not depicted in the figure but can be predicted to have the same high selectivity for ricinoleoyl-containing substrates as DGAT2 (; ). ER, endoplasmic reticulum.
